Hippocampal Physiology, Altered leads to Loss, Cochlear function
Key event relationship 2484, AOP-Wiki
Upstream event: Hippocampal Physiology, Altered
Downstream event: Loss, Cochlear function

Taxa (evidence): rat

Part of:
- Upregulation of Thyroid Hormone Catabolism via Activation of Hepatic Nuclear Receptors, and Subsequent Adverse Neurodevelopmental Outcomes in Mammals (AOP 8)